Automatic matches of the figure's words to Homo sapiens gene names (unchecked): GFAP, P2RY12, L1CAM, SNAP25, MAP2

Caption: Overview of extracellular RNA (exRNA) species, carriers, and routes linking the central nervous system (CNS) to peripheral organs. Cells in the CNS, including astrocytes, microglia, and neurons, release diverse exRNA species such as microRNAs (miRNAs), long noncoding RNAs (lncRNAs), circular RNAs (circRNAs), messenger RNAs (mRNAs), and mitochondrial RNAs (mtRNAs) [2,72]. These RNAs are transported via distinct extracellular carriers, including membrane-bound extracellular vesicles (EVs; small extracellular vesicles (sEVs)/exosomes and larger microvesicles), RNA-binding protein complexes (e.g., Argonaute-2), and lipoprotein-associated RNA particles (e.g., high-density lipoprotein, HDL) [1,2,3,4,5,6,12,17,64,72]. Within the neurovascular unit, endothelial cells, pericytes, and astrocytic endfeet form the blood–brain barrier (BBB), through which exRNAs may traverse via clathrin-mediated or caveolae-mediated endocytosis [73]. Cell type-enriched markers (e.g., GFAP for astrocytes, P2RY12 for microglia, L1CAM/SNAP25/MAP2 for neurons) enable identification of CNS-derived exRNAs in peripheral fluids [69,70,71,74,75,76]. Once in circulation, CNS-origin exRNAs can reach peripheral tissues and organs such as the heart, lung, muscle, adipose tissue, gut, and kidney [77,78,79]. Systemic modulators, including aging, vascular dysfunction, neuroinflammation, and oxidative stress, shape both the release and peripheral detectability of exRNAs [53,54,55,56,57,80,81,82]. Oxidative RNA lesions such as 8-hydroxyguanosine (8-OHG) and 8-oxo-guanosine (8-oxoGuo) represent potential early readouts associated with CNS dysfunction [83]. Solid arrows indicate established biological processes involved in extracellular RNA (exRNA) release, transport, and intercellular communication. Dashed arrows denote known cellular routes by which exRNAs traverse endothelial cells, illustrating established transcellular pathways rather than hypothetical mechanisms. Colored dots represent exRNAs originating from distinct cellular sources, with each color corresponding to a specific CNS cell type (e.g., astrocytes, microglia, and neurons). Dashed-line frames indicate the blood–brain barrier (BBB). Created in BioRender. Lu, K. (2025) https://BioRender.com/rmfun3m
Paper: Extracellular RNAs as Messengers and Early Biomarkers in Neurodegeneration. Kaidong Lu, et al. Int J Mol Sci. 2026 Jan;27(1). PMC12785285, F1
Pathway figure: Extracellular RNA (exRNA) species, carriers, and routes linking the central nervous system (CNS) to peripheral organs
